MNXR175710: R501-RXN.c

Reaction: N-methyl-L-proline (MNXM12285) + Methylated-methyl-acceptors (MNXM730257) = L-proline betaine (MNXM18941) + a demethylated methyl acceptor (MNXM96057)
Not balanced or not checked.
Compounds:
- N-methyl-L-proline (MNXM12285; chebi:133743), C6H11NO2, charge 0, SMILES C[NH+]1CCC[C@H]1C(=O)[O-]
- Methylated-methyl-acceptors (MNXM730257; seedM:cpd27518), CH3*, charge 0, SMILES [*]C([H])([H])[H]
- L-proline betaine (MNXM18941; chebi:35280), C7H13NO2, charge 0, SMILES C[N+]1(C)CCC[C@H]1C(=O)[O-]
- a demethylated methyl acceptor (MNXM96057; metacycM:Demethylated-methyl-acceptors), H4*, charge 0, SMILES [H][*]([H])([H])[H]

The same reaction in each source database:
- ModelSEED rxn20729 (R501-RXN.c): Stachydrine + Demethylated-methyl-acceptors = monomethyl proline + Methylated-methyl-acceptors
